Pathway figure: Glycans and insulin/IGF system in cancer: an integrated mechanism
Paper: Glycans as Regulatory Elements of the Insulin/IGF System: Impact in Cancer Progression. Julio Cesar M. de-Freitas-Junior, et al. Int J Mol Sci. 2017 Sep;18(9):1921. PMC5618570, F2
Automatic matches of the figure's words to Homo sapiens gene names (unchecked): HIF1A, OGT, MGAT3, IGFBP1, IGF1R, AKT1, IGF1, CAT

Caption: Glycans and insulin/IGF system in cancer: an integrated mechanism. In a normal context, high levels of bisecting GlcNAc N-glycans catalyzed by GnT-III favor the establishment of a stable phenotype through E-cadherin-mediated cell-cell adhesion, which in turn promotes MGAT3 expression establishing thereby a functional feedback loop. Both the stable adherens junctions and IGFBP1 expression lead to the inhibition of IGF1R activity, which were associated with a decrease of the AKT1/mTORC1/HIF1A/HK axis. In a cancer context, the high levels of β1,6-branched N-glycans, catalyzed by GnT-V enzyme destabilizes E-cadherin-mediated cell-cell adhesion and favors the activation of IGF1R-mediated signaling thus increasing the AKT1/mTORC1/HIF1A/HK axis. Furthermore, as a consequence of the high HK activity, the hexosamine biosynthetic pathway (HBP) flux become higher, increasing the GlcNAc biosynthesis and the branched N-glycosylation. In addition, the translocation of cytoplasmic β-catenin to nucleus promotes inhibition of MGAT3 expression, that concomitantly with the repression of IGFBP1results in a positive feedback mechanism on IGFR1 activity. OGT, O-linked N-acetylglucosamine transferase. GnT-III catalyzes the bisecting GlcNAc N-glycan structure and GnT-V catalyzes the β1,6 GlcNAc branched N-glycans.
